Olfr1002 (MGI:MGI:3030836)
GO-CAM causal activity model. Organism: Mus musculus.

Annotated activities:
- Or5g25 acts causally upstream of or within G protein-coupled receptor signaling pathway [sequence alignment: PMID 14611657]
- Or5g25 acts causally upstream of or within sensory perception of smell [sequence alignment: PMID 14611657]
- Or5g25 has olfactory receptor activity [sequence alignment: PMID 14611657]
Other statements:
- Or5g25 (located in membrane) [sequence alignment: PMID 14611657]